A mathematical model

Component V
  values: V = 1 millivolt
  d(V)/dtime = (-(i_Na + i_K + i_Ca + i_KCa + i_L + i_synE + i_synI)) / C
Component i_Na
  i_Na = g_Na * m^3 * h * 1 / 1000 * (V - E_Na)
Component i_Na_m_gate
  values: m = 1
  d(m)/dtime = ((1 + exp((-(V + 43.8)) / 6))^(-1) - m) / (0.252 / cosh((V + 43.8) / 14))
Component i_Na_h_gate
  values: h = 1
  d(h)/dtime = ((1 + exp((V + 67.5) / 10.8))^(-1) - h) / (8.456 / cosh((V + 67.5) / 12.8))
Component i_K
  i_K = g_K * m^4 * 1 / 1000 * (V - E_K)
Component i_K_m_gate
  values: m = 1
  d(m)/dtime = a - (a + b) * m
  a = 0.001 * (V + 44) / (1 - exp((-(V + 44)) / 5))
  b = 0.17 * exp((-(V + 49)) / 40)
Component i_Ca
  i_Ca = g_Ca * m * h * 1 / 1000 * (V - E_Ca)
Component i_Ca_m_gate
  values: m = 1
  d(m)/dtime = ((1 + exp((-(V + 27.4)) / 5.7))^(-1) - m) / 0.5
Component i_Ca_h_gate
  values: h = 1
  d(h)/dtime = ((1 + exp((V + 52.4) / 5.2))^(-1) - h) / 18
Component i_KCa
  i_KCa = g_KCa * m^2 * 1 / 1000 * (V - E_K)
Component i_KCa_m_gate
  values: m = 1, kappa = 8
  d(m)/dtime = (125000000 * Ca^2 - (125000000 * Ca^2 + 2.5) * m) / (1000 * kappa)
Component i_L
  i_L = g_L * 1 / 1000 * (V - E_L)
Component i_synE
  i_synE = g_synE * 1 / 1000 * (V - E_synE)
Component i_synI
  i_synI = g_synI * 1 / 1000 * (V - E_synI)
Component Ca
  values: Ca = 5e-05 millimolar
  d(Ca)/dtime = (-2.072e-05) * (Ca + 0.001) / (Ca + 0.031) * i_Ca + (5e-05 - Ca) / 500
Component s_i
  values: s_i = 1, tau_I = 15 millisecond
  d(s_i)/dtime = (-s_i) / tau_I
Component model_parameters
  values: C = 36000 nanoF, E_Na = 55 millivolt, E_K = -94 millivolt, E_L = 1 millivolt, E_synE = -10 millivolt, E_synI = -75 millivolt, g_K = 250 nanoS, g_Na = 400 nanoS, g_Ca = 0.05 nanoS, g_KCa = 3 nanoS, g_L = 6 nanoS, g_synE = 1 nanoS
  E_Ca = 13.27 * log10(4 / Ca)
  g_synI = 0.115 * S2 + 0.32 * S4

This is Spatial and functional architecture of the mammalian brain stem respiratory network: a hierarchy of three oscillatory mechanisms (CellML model, repository biosimulations/biosimulations-physiome).

Publication: PMID 17913982

This CellML model represents an augmenting expiratory (aug-E) neuron. It forms part of the brain stem respiratory network computational model described by Smith et al. 2007, and modified by Dr Carlo Laing.
Abstract: Mammalian central pattern generators (CPGs) producing rhythmic movements exhibit extremely robust and flexible behavior. Network architectures that enable these features are not well understood. Here we studied organization of the brain stem respiratory CPG. By sequential rostral to caudal transections through the pontine-medullary respiratory network within an in situ perfused rat brain stem-spinal cord preparation, we showed that network dynamics reorganized and new rhythmogenic mechanisms emerged. The normal three-phase respiratory rhythm transformed to a two-phase and then to a one-phase rhythm as the network was reduced. Expression of the three-phase rhythm required the presence of the pons, generation of the two-phase rhythm depended on the integrity of Botzinger and pre-Botzinger complexes and interactions between them, and the one-phase rhythm was generated within the pre-Botzinger complex. Transformation from the three-phase to a two-phase pattern also occurred in intact preparations when chloride-mediated synaptic inhibition was reduced. In contrast to the three-phase and two-phase rhythms, the one-phase rhythm was abolished by blockade of persistent sodium current (I(NaP)). A model of the respiratory network was developed to reproduce and explain these observations. The model incorporated interacting populations of respiratory neurons within spatially organized brain stem compartments. Our simulations reproduced the respiratory patterns recorded from intact and sequentially reduced preparations. Our results suggest that the three-phase and two-phase rhythms involve inhibitory network interactions, whereas the one-phase rhythm depends on I(NaP). We conclude that the respiratory network has rhythmogenic capabilities at multiple levels of network organization, allowing expression of motor patterns specific for various physiological and pathophysiological respiratory behaviors.
The original paper reference is cited below:
Spatial and functional architecture of the mammalian brain stem respiratory network: a hierarchy of three oscillatory mechanisms, Smith JC, Abdala AP, Koizumi H, Rybak IA, Paton JF, 2007, Journal of Neurophysiology, 98, 3370-3387. PubMed ID: 17913982.